# accB regulon

Organism: Escherichia coli str. K-12 substr. MG1655
Source: Abasy Atlas

Repressed targets (2):
- accC (b3256), AccC: strong evidence
- accB (b3255), biotin carboxyl carrier protein: strong evidence

Regulator gene: b3255, biotin carboxyl carrier protein
